Curated chemical-gene interactions, Comparative Toxicogenomics Database
Organism: organism not stated

The compound results in increased susceptibility to protein alternative form:
- AGT (PMID 16618834)

Interactions in context:
- Fluvastatin inhibits the reaction [the compound results in increased susceptibility to AGT protein alternative form] (PMID 16618834)

Effects on cell and tissue processes:
- [Copper Sulfate results in increased lipoprotein oxidation] which results in increased abundance of the compound analog (PMID 10232833)

Compound: Cholesterol, LDL (MeSH D008078)
